MNXR145831: 3-oxopropionyl-CoA:NAD+ oxidoreductase

Reaction: malonyl-CoA + NADPH = NADP(+) + 3-oxopropionyl-CoA + H2O
Not balanced or not checked.
Compounds:
- malonyl-CoA (MNXM1106093; chebi:57384), C24H33N7O19P3S, charge -5, SMILES CC(C)(COP(=O)([O-])OP(=O)([O-])OC[C@H]1O[C@@H](N2C=NC3=C2N=CN=C3N)[C@H](O)[C@@H]1OP(=O)([O-])[O-])[C@@H](O)C(=O)NCCC(=O)NCCSC(=O)CC(=O)[O-]
- NADPH (MNXM738702; chebi:57783), C21H26N7O17P3, charge -4, SMILES NC(=O)C1=CN([C@@H]2O[C@H](COP(=O)([O-])OP(=O)([O-])OC[C@H]3O[C@@H](N4C=NC5=C4N=CN=C5N)[C@H](OP(=O)([O-])[O-])[C@@H]3O)[C@@H](O)[C@H]2O)C=CC1
- NADP(+) (MNXM5; chebi:58349), C21H25N7O17P3, charge -3, SMILES NC(=O)C1=CC=C[N+]([C@@H]2O[C@H](COP(=O)([O-])OP(=O)([O-])OC[C@H]3O[C@@H](N4C=NC5=C4N=CN=C5N)[C@H](OP(=O)([O-])[O-])[C@@H]3O)[C@@H](O)[C@H]2O)=C1
- 3-oxopropionyl-CoA (MNXM738988; biggM:3opcoa)
- H2O (WATER; mnx:WATER), H2O, charge 0, SMILES [H]O[H]

The same reaction in each source database:
- BiGG OCDOR (3-oxopropionyl-CoA:NAD+ oxidoreductase): H2O H2O + Nicotinamide adenine dinucleotide phosphate + 3-oxopropionyl-CoA = H+ + Malonyl CoA C24H33N7O19P3S + Nicotinamide adenine dinucleotide phosphate - reduced
